Pathway figure: Immune mechanisms of HBsAg clearance in HIV/HBV coinfection
Paper: HBsAg loss in HIV/HBV coinfected patients: Hepatitis B cure insights and implications. Suling Chen, et al. Infect Dis Immun. 2025 Aug 14;5(4). PMC13277538, F3
Automatic matches of the figure's words to Homo sapiens gene names (unchecked): CD4, APC, CXCL10, CD34

Caption: Schematic representation of immune mechanisms of HBsAg clearance in HIV/HBV coinfection. The immune mechanisms involved in HBsAg clearance in HIV/HBV coinfection include multiple key processes. 1) PD-1/PD-L1 pathway inhibition occurs when sPD-1 blocks the interaction between PD-1 and PD-L1, which reduces immune exhaustion and restores T cell function. 2) NK cell function remodeling enhances antibody-dependent cellular cytotoxicity through CD3ζ phosphorylation and ZAP-70 translocation, leading to the destruction of HBV-infected hepatocytes. 3) Immune cell recruitment is driven by upregulated cytokines such as GM-CSF and CXCL10, which attract neutrophils, T cells, and macrophages, further enhancing the immune response. 4) The inflammatory response, marked by elevated levels of sCD163 and IL-18, promotes inflammation and may trigger IRIS, ultimately aiding in HBsAg clearance. Created with BioRender (https://biorender.com/) and permission has been obtained. HBsAg: Hepatitis B surface antigen; HIV: Human immunodeficiency virus; HBV: Hepatitis B virus; PD-1: Programmed cell death protein 1; PD-L1: Programmed death-ligand 1; sPD-1: Soluble programmed cell death protein 1; NK cell: Natural killer cell; CD3ζ: Cluster of differentiation 3 zeta chain; ZAP-70: Zeta-chain-associated protein kinase 70; CD16: Cluster of differentiation 16; Nab: Neutralizing antibody; GM-CSF: Granulocyte-macrophage colony-stimulating factor; CXCL10: C-X-C motif chemokine ligand 10; sCD163: Soluble CD163; IL-18: Interleukin-18; IRIS: Immune reconstitution inflammatory syndrome; IFN-γ: Interferon-gamma
